# Hrasls5 (Phospholipase A and acyltransferase 5, Q4KLN5), Rattus norvegicus

Lipid metabolism enzyme curated in SwissLipids (SLP:000001909). Curated reactions: 4.

- 1,2-dihexadecanoyl-sn-glycero-3-phosphocholine + 1,2-di-(9Z-octadecenoyl)-sn-glycero-3-phosphoethanolamine => H+ + 1,2-di(9Z-octadecenoyl)-sn-glycero-3-phospho-(N-hexadecanoyl)-ethanolamine + 2-hexadecanoyl-sn-glycero-3-phosphocholine [RHEA:45173]
- 1,2-di-(9Z-octadecenoyl)-sn-glycero-3-phosphoethanolamine + 1,2-dihexadecanoyl-sn-glycero-3-phosphocholine => H+ + 1,2-di(9Z-octadecenoyl)-sn-glycero-3-phospho-(N-hexadecanoyl)-ethanolamine + 1-hexadecanoyl-sn-glycero-3-phosphocholine [RHEA:45177]
- 1-hexadecanoyl-2-(5Z,8Z,11Z,14Z-eicosatetraenoyl)-sn-glycero-3-phosphocholine + 1,2-di-(9Z-octadecenoyl)-sn-glycero-3-phosphoethanolamine => H+ + 1-hexadecanoyl-sn-glycero-3-phosphocholine + 1,2-di-(9Z-octadecenoyl)-sn-glycero-3-phospho-(N-(5Z,8Z,11Z,14Z-eicosatetraenoyl))-ethanolamine [RHEA:45477]
- 1 1-hexadecanoyl-2-(9Z-octadecenoyl)-sn-glycero-3-phosphocholine + 1 1,2-di-(9Z-octadecenoyl)-sn-glycero-3-phosphoethanolamine => 1 1,2-di-(9Z-octadecenoyl)-sn-glycero-3-phospho-(N-(9Z-octadecenoyl))-ethanolamine + 1 1-hexadecanoyl-sn-glycero-3-phosphocholine + 1 H+ [RHEA:56505]